Pathway: protoporphyrin-IX biosynthesis
Organism: Erythrobacter litoralis (strain HTCC2594)

Class: Porphyrin-containing compound metabolism

Sub-pathway: coproporphyrinogen-III from 5-aminolevulinate
Step 4 of 4: Uroporphyrinogen decarboxylase, gene hemE (ELI_13005), UniProt Q2N6J8, EC 4.1.1.37
  uroporphyrinogen III + 4 H(+) = coproporphyrinogen III + 4 CO2 [RHEA:19865]
  Location: Cytoplasm
  Evidence for the pathway: by sequence model
